Organism: Homo sapiens
Type: enzyme
EC: 3.5.1.2
Location: Mitochondrion (Probable)
General function: Involved in glutaminase activity
Specific function: Catalyzes the first reaction in the primary pathway for the renal catabolism of glutamine. Plays a role in maintaining acid-base homeostasis. Regulates the levels of the neurotransmitter glutamate in the brain. Isoform 2 lacks catalytic activity.
Domains: Ank (PF00023), Glutaminase (PF04960)

## Reactions
reaction R00256 (experimental data)
reaction R01579 (experimental data)

## Pathways
Alanine, aspartate and glutamate metabolism (map00250); Arginine and proline metabolism (map00330); D-Glutamine and D-glutamate metabolism (map00471); GABAergic synapse (map04727); Glutamatergic synapse (map04724); Proximal tubule bicarbonate reclamation (map04964)

## Associated metabolites
Ammonia; L-Glutamic acid (PMID 16824605, 16720907, 16815871, 16861819, 16952838); L-Glutamine (PMID 16641247); Famotidine; Water; D-Glutamic acid; D-Glutamine

## Gene Ontology
Biological process: cellular nitrogen compound metabolic process; protein homotetramerization; behavior; neurotransmitter secretion; regulation of respiratory gaseous exchange by neurological system process; glutamine catabolic process; glutamate biosynthetic process; glutamate secretion
Cellular component: cytosol; mitochondrial matrix
Function: glutaminase activity; hydrolase activity, acting on carbon-nitrogen (but not peptide) bonds, in linear amides; hydrolase activity; hydrolase activity, acting on carbon-nitrogen (but not peptide) bonds; catalytic activity
Molecular function: glutaminase activity
Process: glutamine metabolic process; glutamine family amino acid metabolic process; metabolic process; cellular metabolic process; cellular amino acid metabolic process; cellular amino acid and derivative metabolic process

## References
PMID 15489334, PMID 19608861, PMID 14759258, PMID 10048485, PMID 11015561, PMID 10719215

Protein: Glutaminase kidney isoform, mitochondrial (gene GLS, UniProt O94925, HMDBP00680, locus 2q32-q34); also called GLS, K-glutaminase, L-glutamine amidohydrolase